Category: Ependymal cells
Organism: Homo sapiens
Source: UniProt tissue, tissue

Members (3):
- CLCN2, GPRC5B, NECAB2